Published model iPP668: Urea cycle/amino group metabolism
Organism: an organism that the file does not name
5 reactions.
The model file names no subsystems; reactions are grouped by the subsystem or pathway that their identifiers have in BiGG, VMH, KEGG or MetaCyc, so a group may be only a fragment of its pathway.

reaction | equation | compartment | EC | gene rule | PMID
ACGSm: N acteylglutamate synthase  mitochondrial | accoa + glu-L → acglu + coa + h | mitochondria | 2.3.1.1 | - | -
AGPRim: N acetyl g glutamyl phosphate reductase  irreversible  mitochondrial | acg5p + h + nadph → acg5sa + nadp + pi | mitochondria | 1.2.1.38 | - | -
ARGN: Arginase | arg-L + h2o → orn + urea | cytoplasm | 3.5.3.1 | - | -
HCO3Em: HCO3 equilibration reaction | co2 + h2o ⇌ h + hco3 | mitochondria | 4.2.1.1 | - | -
SPRMS: Spermine synthase | ametam + spmd → 5mta + h + sprm | cytoplasm | 2.5.1.16, 2.5.1.22 | - | -